Target: OX1 receptor
Class: G protein-coupled receptor
Family: Orexin receptors
Genes: human HCRTR1; mouse Hcrtr1; rat Hcrtr1

Ligands:
1. Endogenous: orexin-A [HCRT|Hcrt|Hcrt] (agonist, full agonist; pEC50 6.5-10.2; human; PMID 9491897, 10498827, 14691055, 12606634, 12702704, 11266181, 20002100, 11162621, 12208495, 17115071, 18488139, 21718304, 22550093, 26582739)
2. Endogenous: orexin-B [HCRT] (agonist, full agonist; pEC50 5.8-9.2; human; PMID 9491897, 10498827, 14691055, 12606634, 20002100, 11162621, 12208495, 21362456, 18488139)
3. Approved drug: oveporexton (agonist; pEC50 5.1; human; PMID 39242684)
4. Approved drug: daridorexant (antagonist; pKi 8.8; human; PMID 31860301)
5. Approved drug: daridorexant (antagonist; pKB 9.5; dog; PMID 34415378)
6. Approved drug: daridorexant (antagonist; pKB 9.0; rat; PMID 34415378)
7. Approved drug: daridorexant (antagonist; pKB 8.8-9.3; human; PMID 28663311)
8. Approved drug: fazamorexant (antagonist, non-selective; pIC50 7.7; human)
9. Approved drug: lemborexant (antagonist; pKi 8.6; human; PMID 31860301)
10. Approved drug: lemborexant (antagonist; pKi 8.2; human; PMID 25953512)
11. Approved drug: suvorexant (antagonist; pKi 8.7-9.3; human; PMID 20565075, 24376396, 23692283, 31860301)
12. Approved drug: suvorexant (antagonist; pKB 9.3; rat; PMID 24376396)
13. Approved drug: suvorexant (antagonist; pKi 9.2; human; PMID 28663311)
14. Approved drug: suvorexant (antagonist; pKB 9.1; rat; PMID 28663311)
15. Approved drug: suvorexant (antagonist; pKB 8.7; human; PMID 24376396)
16. Approved drug: suvorexant (antagonist; pKB 9.0; mouse; PMID 24376396)
17. Approved drug: vornorexant (antagonist; pIC50 9.0; human; PMID 32482533)
18. (R)-YNT-3708 (agonist, selective; pEC50 8.1; human; PMID 37043436)
19. Nag 26 (agonist; pEC50 5.3-6.7; human; PMID 26267383, 30194937)
20. RTOXA-43 (agonist, non-selective; pEC50 7.6; human; PMID 34101446)
21. YNT-185 (agonist, full agonist; pEC50 5.6; human; PMID 26267383, 28507129)
22. [Ala11, D-Leu15]orexin-B (agonist, full agonist; pEC50 6.1-7.3; human; PMID 12467628, 21362456)
23. compound 1 [PMID: 33547286] (agonist; pEC50 4.4; human; PMID 33547286)
24. danavorexton (agonist; pEC50 6.6-8.4; human; The value determined depends on the response measured.; PMID 31654653)
25. firazorexton (agonist; pEC50 4.8; human; PMID 37001988)
26. 1-SORA-51 (antagonist, selective; pKi 8.7; human; 560-fold selective pro-OX1; PMID 27818110)
27. ACT-335827 (antagonist; pKB 7.4; human; PMID 23589487)
28. ACT-462206 (antagonist; pKB 7.8; human; PMID 25147058)
29. ACT-462206 (antagonist; pKi 8.2; human; PMID 31860301)
30. CVN45502 (antagonist, selective; pKi 7.9; human; 1600-fold selective pro-OX1; PMID 36411386)
31. CVN766 (antagonist, selective; pKi 8.1; human; 1800-fold selective pro-OX1; PMID 38295907)
32. Cp-1 (antagonist; pKi 7.6; human; PMID 19542319)
33. EMPA (antagonist; pKi 6.0; human; PMID 31860301)
34. EMPA (antagonist; pKi 5.3; human; PMID 19542319)
35. EMPA (antagonist; pKi 6.1; human; PMID 19751316)
36. HTL6641 (antagonist; pKi 7.7; human)
37. HTL6641 (antagonist; pKi 7.5; human; PMID 31860301)
38. JH112 (antagonist, selective; pKi 9.1; human; PMID 32669442)
39. JNJ-10397049 (antagonist; pKB 5.0; human; PMID 21679703)
40. JNJ-10397049 (antagonist; pKB 5.5; human; PMID 15261275)
41. JNJ-10397049 (antagonist; pKi 5.3-5.8; human; PMID 15261275)
42. LSN2424100 (antagonist; pKi 6.4; human; PMID 24478625)
43. MK-1064 (antagonist; pKi 5.8; human; PMID 24376006)
44. MK-1064 (antagonist; pKi 6.0; rat; PMID 24376006, 35589803)
45. MK-1064 (antagonist; pKi 5.9; dog; PMID 24376006, 35589803)
46. MK-1064 (antagonist; pKi 5.4; mouse; PMID 24376006, 35589803)
47. MK-3697 (antagonist; pKi 5.6; rat; PMID 35589803)
48. MK-3697 (antagonist; pKi 5.5; human; PMID 35589803)
49. MK-3697 (antagonist; pKi 5.4; mouse; PMID 35589803)
50. MK-3697 (antagonist; pKi 5.5; dog; PMID 35589803)
51. MK-3697 (antagonist; pKi 5.4; human; PMID 25248679)
52. SB-334867 (antagonist; pKi 6.8; rat; PMID 25583879)
53. SB-334867 (antagonist; pKi 7.4; human; PMID 19751316)
54. SB-334867 (antagonist; pKB 8.1; human; PMID 19751316)
55. SB-334867 (antagonist, selective; pKi 7.2-7.9; human; 40–150-fold selective pro-OX1; PMID 14691055, 11459658, 19542319, 31860301, 25583879)
56. SB-408124 (antagonist; pKB 7.9; human; PMID 19542319)
57. SB-408124 (antagonist; pKi 7.0; human; PMID 25583879)
58. SB-408124 (antagonist; pKi 6.4; rat; PMID 25583879)
59. SB-408124 (antagonist, selective; pKi 7.5; human; 32–65-fold selective pro-OX1; PMID 19542319)
60. SB-410220 (antagonist; pKi 7.7; human; PMID 14691055)
61. SB-649868 (antagonist; pKB 10.0; rat; PMID 24376396)
62. SB-649868 (antagonist; pKB 8.3; mouse; PMID 24376396)
63. SB-649868 (antagonist; pKB 9.3; human; PMID 24376396)
64. SB-649868 (antagonist; pKi 9.1; human; PMID 21831639)
65. SB-649868 (antagonist; pKi 9.1-9.6; human; PMID 20565075, 21831639, 24376396)
66. SB-674042 (antagonist, selective; pKi 8.7-9.3; human; 70–120-fold selective pro-OX1; PMID 14691055, 19542319)
67. TCS 1102 (antagonist; pKB 8.0-8.5; human; PMID 18207395, 30194937)
68. [3H]-TCS 1102 (antagonist; pKd 8.2; human; PMID 24376396)
69. [3H]-almorexant (antagonist; pKd 8.6-8.9; human; PMID 19542319, 20404073)
70. [3H]SB-674042 (antagonist; pKd 8.3-9.1; human; PMID 14691055, 19542319, 20404073)
71. almorexant (antagonist; pKB 7.8; human; PMID 24376396)
72. almorexant (antagonist; pKi 8.3-8.5; human; PMID 19542319, 20404073, 28663311)
73. almorexant (antagonist; pKB 7.6; mouse; PMID 24376396)
74. almorexant (antagonist; pKB 7.9; rat; PMID 24376396)
75. almorexant (antagonist; pKB 8.2; rat; PMID 28663311)
76. compound 11 [PMID: 15261275] (antagonist; pKi 5.3; human; PMID 15261275)
77. filorexant (antagonist; pKB 9.2; rat; PMID 24376396)
78. filorexant (antagonist; pKB 8.7; human; PMID 24376396)
79. filorexant (antagonist; pKB 7.6; mouse; PMID 24376396)
80. filorexant (antagonist; pKi 8.4-9.2; human; PMID 20565075, 22019562, 24376396, 31860301)
81. seltorexant (antagonist; pKB 6.3; human; PMID 26177655)
82. seltorexant (antagonist; pKB 6.0; rat; PMID 26177655)
83. seltorexant (antagonist; pKi 6.2; rat; PMID 26177655)
84. seltorexant (antagonist; pKi 6.1; human; PMID 26177655)
85. [125I]orexin A (human, mouse, rat) (human; Useful working concentration sub nM–low nM.; PMID 9491897, 26582739, 25132134)

Rank order of potency: orexin-A > orexin-B (for Ca2+ elevation, unclear/variable for other responses) (Human)
Rank order of potency: orexin-A > orexin-B (for Ca2+ elevation, unclear/variable for other responses) (Mouse)
Rank order of potency: orexin-A > orexin-B (for Ca2+ elevation, unclear/variable for other responses) (Rat)